MNXR117806: [Co(II) methylated amine-specific corrinoid protein] reductase

Reaction: a reduced one electron carrier + ATP + a [Co(II) dimethylamine-specific corrinoid protein] + H2O = ADP + a [Co(I) trimethylamine-specific corrinoid protein] + Acceptor + phosphate
Not balanced or not checked.
Compounds:
- a reduced one electron carrier (MNXM1134311; metacycM:Donor-H1), H4*, charge 0, SMILES [H][*]([H])([H])[H]
- ATP (MNXM3; chebi:30616), C10H12N5O13P3, charge -4, SMILES NC1=NC=NC2=C1N=CN2[C@@H]1O[C@H](COP(=O)([O-])OP(=O)([O-])OP(=O)([O-])[O-])[C@@H](O)[C@H]1O
- a [Co(II) dimethylamine-specific corrinoid protein] (MNXM731330; metacycM:Co2-MtbC-Proteins), C54H79CoN14O9*2, charge 1, SMILES [*]N[C@@H](CC1=CNC=[N+]1[Co-3]123N4C5=C(C)C6=[N+]1C(=CC1=[N+]2C(=C(C)C2=[N+]3[C@@](C)([C@H]4[C@H](CC(N)=O)[C@@]5(C)CCC(=O)NC[C@@H](C)O)[C@@](C)(CC(N)=O)[C@@H]2CCC(N)=O)[C@@](C)(CC(N)=O)[C@@H]1CCC(N)=O)C(C)(C)[C@@H]6CCC(N)=O)C([*])=O
- H2O (WATER; mnx:WATER), H2O, charge 0, SMILES [H]O[H]
- ADP (MNXM40333; chebi:456216), C10H12N5O10P2, charge -3, SMILES NC1=NC=NC2=C1N=CN2[C@@H]1O[C@H](COP(=O)([O-])OP(=O)([O-])[O-])[C@@H](O)[C@H]1O
- a [Co(I) trimethylamine-specific corrinoid protein] (MNXM8887; metacycM:MttC-Proteins), C54H79CoN14O9*2, charge 0, SMILES [*]N[C@@H](CC1=CNC=[N+]1[Co-4]123N4C5=C(C)C6=[N+]1C(=CC1=[N+]2C(=C(C)C2=[N+]3[C@@](C)([C@H]4[C@H](CC(N)=O)[C@@]5(C)CCC(=O)NC[C@@H](C)O)[C@@](C)(CC(N)=O)[C@@H]2CCC(N)=O)[C@@](C)(CC(N)=O)[C@@H]1CCC(N)=O)C(C)(C)[C@@H]6CCC(N)=O)C([*])=O
- Acceptor (MNXM8975; keggC:C00028)
- phosphate (MNXM9; chebi:43474), HO4P, charge -2, SMILES [H]OP(=O)([O-])[O-]
EC numbers: 1.16.99.1 ([Co(II) methylated amine-specific corrinoid protein] reductase)

The same reaction in each source database:
- MetaCyc RXN-12917: a [Co(II) trimethylamine-specific corrinoid protein] + a reduced one electron carrier + ATP + H2O => a [Co(I) trimethylamine-specific corrinoid protein] + an oxidized electron carrier + ADP + phosphate + 2 H+
